Pathway figure: Selective serotonin reuptake inhibitors: New hope in the fight against COVID-19
Paper: Selective serotonin reuptake inhibitors: New hope in the fight against COVID-19. Mahsa Asadi Anar, et al. Front Pharmacol. 2022;13:1036093. PMC9748354, F2
Candidate Homo sapiens genes, from OCR of the figure and alias matching: NFKB1, IL6ST, LINC00689, ERVK-8, ERVK-10, ERVK-9, ERVK-21, ERVK-18, ERVK-25, ERVK-24, ERVK-19, SPACA9, SPG21, ERN1

Caption: Mechanisms of action of Fluoxetine for COVID-19 (from left to right): FLX can inhibit SARS-CoV-2 entry into cells through the endocytic pathway by inducing accumulation of cholesterol within the endosomes, leading to inactivation of the endolysosomal proton pump manage pH maintenance and so leading to impairment of endolysosomal acidification. The inhibitory effect of FLX on ASMase activity results in sphingomyelin accumulation, providing a barrier against virus entry. FLX suppress the cytokine storm by interfering with NF-kappaB/IL6ST axis. FLX is also found to decrease the protease-1 expression on mast cells and histamine release, hence the decreased cytokine storm. the S1R activation induced by FLX mediates the inhibition of IRE1 and related inflammatory response.
